MNXR149613: trans,trans-farnesyl-diphosphate diphosphate-lyase (cyclizing, vetispiradiene-forming)

Reaction: diphosphate (MNXM11) + (-)-vetispiradiene (MNXM730755) = (2E,6E)-farnesyl diphosphate (MNXM1363833)
Mass and charge balanced.
EC numbers: 4.2.3.21 (vetispiradiene synthase)

The same reaction in each source database:
- KEGG R06523 (trans,trans-farnesyl-diphosphate diphosphate-lyase (cyclizing, vetispiradiene-forming)): trans,trans-Farnesyl diphosphate <=> Vetispiradiene + Diphosphate
- Rhea 10340: (2E,6E)-farnesyl diphosphate = (-)-vetispiradiene + diphosphate
